JWS Online model dallepezze1


The SBML for this model was obtained from the BioModels database (BioModels ID: BIOMD0000000581) Biomodels notes: Figure 2 of the reference publication has been reproduced. The model was simulated using Copasi v4.15 (Build 95). JWS Online curation: This model was curated by reproducing the figures as described in the BioModels Notes. No additional changes were made.

A dynamic network model of mTOR signaling reveals TSC-independent mTORC2 regulation.

  • Piero Dalle Pezze
  • Annika G Sonntag
  • Antje Thien
  • Mirja T Prentzell
  • Markus Gödel
  • Sven Fischer
  • Elke Neumann-Haefelin
  • Tobias B Huber
  • Ralf Baumeister
  • Daryl P Shanley
  • Kathrin Thedieck
Sci Signal 2012; 5 (217):
Abstract
The kinase mammalian target of rapamycin (mTOR) exists in two multiprotein complexes (mTORC1 and mTORC2) and is a central regulator of growth and metabolism. Insulin activation of mTORC1, mediated by phosphoinositide 3-kinase (PI3K), Akt, and the inhibitory tuberous sclerosis complex 1/2 (TSC1-TSC2), initiates a negative feedback loop that ultimately inhibits PI3K. We present a data-driven dynamic insulin-mTOR network model that integrates the entire core network and used this model to investigate the less well understood mechanisms by which insulin regulates mTORC2. By analyzing the effects of perturbations targeting several levels within the network in silico and experimentally, we found that, in contrast to current hypotheses, the TSC1-TSC2 complex was not a direct or indirect (acting through the negative feedback loop) regulator of mTORC2. Although mTORC2 activation required active PI3K, this was not affected by the negative feedback loop. Therefore, we propose an mTORC2 activation pathway through a PI3K variant that is insensitive to the negative feedback loop that regulates mTORC1. This putative pathway predicts that mTORC2 would be refractory to Akt, which inhibits TSC1-TSC2, and, indeed, we found that mTORC2 was insensitive to constitutive Akt activation in several cell types. Our results suggest that a previously unknown network structure connects mTORC2 to its upstream cues and clarifies which molecular connectors contribute to mTORC2 activation.

1.0 dimensionless
60.0 second
1.0 dimensionless
Compartments (id, dimensions, size)
compartment_1 Membrane 3.0 1.0
compartment_2 Cytoplasm 3.0 1.0
Species (id, initial quantity, compartment)
species_1 Sink 0.0 compartment_2 (Cytoplasm)
species_10 PRAS40_pT246 0.0 compartment_2 (Cytoplasm)
species_11 mTORC1 4.3225 compartment_2 (Cytoplasm)
species_12 PRAS40_pS183 0.0 compartment_2 (Cytoplasm)
species_13 PDK2 12.1175 compartment_2 (Cytoplasm)
species_14 PDK2_p 0.0 compartment_2 (Cytoplasm)
species_15 IR_beta_refractory 0.0 compartment_1 (Membrane)
species_16 PI3K_variant_p 0.0 compartment_2 (Cytoplasm)
species_17 p70S6K_pT389 0.0 compartment_2 (Cytoplasm)
species_18 PI3K_variant 2.965 compartment_2 (Cytoplasm)
species_19 IRS1_pS636_PI3K 0.0 compartment_2 (Cytoplasm)
species_2 mTORC1_pS2448 0.0 compartment_2 (Cytoplasm)
species_20 IR_beta 12.1175 compartment_1 (Membrane)
species_21 IR_beta_pY1146 0.0 compartment_1 (Membrane)
species_22 mTORC2_pS2481 0.0 compartment_2 (Cytoplasm)
species_23 PI3K 2.965 compartment_2 (Cytoplasm)
species_27 Akt 144.13 compartment_2 (Cytoplasm)
species_28 Amino_Acids 100.0 compartment_2 (Cytoplasm)
species_3 Akt_pT308 0.0 compartment_2 (Cytoplasm)
species_4 Akt_pT308_pS473 0.0 compartment_2 (Cytoplasm)
species_41 Insulin 100.0 compartment_1 (Membrane)
species_42 IRS1_PI3K 2.965 compartment_2 (Cytoplasm)
species_47 p70S6K 127.0725 compartment_2 (Cytoplasm)
species_5 mTORC2 6.2175 compartment_2 (Cytoplasm)
species_6 TSC_clx 10.0 compartment_2 (Cytoplasm)
species_7 IRS1_p_PI3K 0.0 compartment_2 (Cytoplasm)
species_8 TSC_p_clx 0.0 compartment_2 (Cytoplasm)
species_9 PRAS40 73.2175 compartment_2 (Cytoplasm)

species_42 = species_23
species_18 = species_23
Reactions (id, equation, then rate law)
reaction_1 mTORC2_pS2481_dephosphorylation species_22 > species_5

compartment_2 * k1 * species_22
reaction_10 PRAS40_pT246_dephosphorylation species_10 > species_9

compartment_2 * k1 * species_10
reaction_11 PRAS40_pS183_dephosphorylation species_12 > species_9

compartment_2 * k1 * species_12
reaction_12 PRAS40_S183_phosphorylation_by_mTORC1_pS2448 species_9 + species_2 > species_12 + species_2

compartment_2 * k1 * species_9 * species_2
reaction_13 Akt_pT308_S473_phosphorylation_by_PDK2 species_3 + species_14 > species_4 + species_14

compartment_2 * k1 * species_3 * species_14
reaction_14 PDK2_p_dephosphorylation species_14 > species_13

compartment_2 * k1 * species_14
reaction_15 PDK2_phosphorylation species_13 + species_21 > species_14 + species_21

k1 * species_13 * species_21
reaction_16 p70S6K_T389_phosphorylation_by_mTORC1_pS2448 species_47 + species_2 > species_17 + species_2

compartment_2 * k1 * species_47 * species_2
reaction_17 p70S6K_pT389_dephosphorylation species_17 > species_47

compartment_2 * k1 * species_17
reaction_18 mTORC2_S2481_phosphorylation_by_PI3K_variant_p species_5 + species_16 > species_22 + species_16

compartment_2 * k1 * species_5 * species_16
reaction_19 PI3K_variant_phosphorylation_by_IR_beta_pY1146 species_18 + species_21 > species_16 + species_21

k1 * species_18 * species_21
reaction_2 IR_beta_pY1146_dephosphorylation species_21 > species_15

compartment_1 * k1 * species_21
reaction_20 PI3K_variant_p_dephosphorylation species_16 > species_18

compartment_2 * k1 * species_16
reaction_22 IRS1_S636_phosphorylation_by_p70S6K_pT389 species_42 + species_17 > species_19 + species_17

compartment_2 * k1 * species_42 * species_17
reaction_23 IRS1_PI3K_phosphorylation_by_IR_beta_pY1146 species_42 + species_21 > species_7 + species_21

k1 * species_42 * species_21
reaction_3 TSC_clx_phosphorylation_by_Akt_pT308_pS473 species_6 + species_4 > species_8 + species_4

compartment_2 * k1 * species_6 * species_4
reaction_31 Akt_T308_phosphorylation_by_IRS1_phos_PI3K species_27 + species_7 > species_3 + species_7

compartment_2 * k1 * species_27 * species_7
reaction_32 Akt_pT308_S473_phosphorylation_by_mTORC2_pS2481 species_3 + species_22 > species_4 + species_22

compartment_2 * k1 * species_3 * species_22
reaction_33 TSC_clx_phosphorylation_by_Akt_pT308 species_6 + species_3 > species_8 + species_3

compartment_2 * k1 * species_6 * species_3
reaction_4 IRS1_synthesis species_1 > species_42

compartment_2 * k1 * species_1
reaction_40 mTORC1_S2448_activation_by_Amino_Acids species_11 + species_28 > species_2

compartment_2 * k1 * species_11 * species_28
reaction_41 IR_beta_Y1146_phosphorylation species_20 + species_41 > species_21

compartment_1 * k1 * species_20 * species_41
reaction_44 Akt_pT308_pS473_dephosphorylation species_4 > species_3

compartment_2 * k1 * species_4
reaction_46 IRS1_p_pi3K_phosphorylation_by_p70S6K_pT389 species_7 + species_17 > species_19 + species_17

compartment_2 * k1 * species_7 * species_17
reaction_5 IR_beta_ready species_15 > species_20

compartment_1 * k1 * species_15
reaction_53 IRS1_pS636_degradation species_19 > species_1

compartment_2 * k1 * species_19
reaction_55 IRS1_p_PI3K_dephosphorylation species_7 > species_42

compartment_2 * k1 * species_7
reaction_6 PRAS40_T246_phosphorylation_by_Akt_pT308_pS473 species_9 + species_4 > species_10 + species_4

compartment_2 * k1 * species_9 * species_4
reaction_61 Akt_pT308_dephosphorylation species_3 > species_27

compartment_2 * k1 * species_3
reaction_7 mTORC1_pS2448_dephosphorylation_by_TSC_clx species_2 + species_6 > species_11 + species_6

compartment_2 * k1 * species_2 * species_6
reaction_8 PRAS40_T246_phosphorylation_by_Akt_pT308 species_9 + species_3 > species_10 + species_3

compartment_2 * k1 * species_9 * species_3
reaction_9 TSC_p_clx_dephosphorylation species_8 > species_6

compartment_2 * k1 * species_8

Global parameters

Id Value

Local parameters

Id Value Reaction
k1 0.00812537 reaction_9 (TSC_p_clx_dephosphorylation)
k1 0.00573896 reaction_16 (p70S6K_T389_phosphorylation_by_mTORC1_pS2448)
k1 0.00528455 reaction_17 (p70S6K_pT389_dephosphorylation)
k1 1.0 reaction_22 (IRS1_S636_phosphorylation_by_p70S6K_pT389)
k1 0.134664 reaction_23 (IRS1_PI3K_phosphorylation_by_IR_beta_pY1146)
k1 0.699505 reaction_31 (Akt_T308_phosphorylation_by_IRS1_phos_PI3K)
k1 4.50769 reaction_32 (Akt_pT308_S473_phosphorylation_by_mTORC2_pS2481)
k1 0.00627315 reaction_33 (TSC_clx_phosphorylation_by_Akt_pT308)
k1 0.0513784 reaction_40 (mTORC1_S2448_activation_by_Amino_Acids)
k1 0.0253763 reaction_41 (IR_beta_Y1146_phosphorylation)
k1 0.0001 reaction_46 (IRS1_p_pi3K_phosphorylation_by_p70S6K_pT389)
k1 0.000100001 reaction_53 (IRS1_pS636_degradation)
k1 0.00328283 reaction_55 (IRS1_p_PI3K_dephosphorylation)
k1 7.52842 reaction_44 (Akt_pT308_pS473_dephosphorylation)
k1 4.0739 reaction_61 (Akt_pT308_dephosphorylation)
k1 0.0255714 reaction_1 (mTORC2_pS2481_dephosphorylation)
k1 0.149328 reaction_2 (IR_beta_pY1146_dephosphorylation)
k1 0.000100039 reaction_3 (TSC_clx_phosphorylation_by_Akt_pT308_pS473)
k1 0.0999968 reaction_4 (IRS1_synthesis)
k1 0.0309731 reaction_5 (IR_beta_ready)
k1 0.000100001 reaction_6 (PRAS40_T246_phosphorylation_by_Akt_pT308_pS473)
k1 0.999989 reaction_7 (mTORC1_pS2448_dephosphorylation_by_TSC_clx)
k1 0.0239178 reaction_8 (PRAS40_T246_phosphorylation_by_Akt_pT308)
k1 0.999991 reaction_10 (PRAS40_pT246_dephosphorylation)
k1 0.403706 reaction_11 (PRAS40_pS183_dephosphorylation)
k1 0.073093 reaction_12 (PRAS40_S183_phosphorylation_by_mTORC1_pS2448)
k1 0.0318902 reaction_18 (mTORC2_S2481_phosphorylation_by_PI3K_variant_p)
k1 5.90372 reaction_13 (Akt_pT308_S473_phosphorylation_by_PDK2)
k1 1.0 reaction_14 (PDK2_p_dephosphorylation)
k1 0.1 reaction_15 (PDK2_phosphorylation)
k1 0.999985 reaction_19 (PI3K_variant_phosphorylation_by_IR_beta_pY1146)
k1 0.000232165 reaction_20 (PI3K_variant_p_dephosphorylation)

Assignment rules

Rate rules

Algebraic rules

Trigger Assignments